Organism: Rhizobium meliloti (strain 1021) (Ensifer meliloti) (Sinorhizobium meliloti)

Member: Elongation factor P, gene efp (R00277), UniProt Q92ST6
  Location: Cytoplasm
  Function: Involved in peptide bond synthesis. Stimulates efficient translation and peptide-bond synthesis on native or reconstituted 70S ribosomes in vitro. Probably functions indirectly by altering the affinity of the ribosome for aminoacyl-tRNA, thus increasing their reactivity as acceptors for peptidyl transferase.
  Evidence for the pathway: by sequence model

Pathway: polypeptide chain elongation (protein biosynthesis) in Rhizobium meliloti (strain 1021) (Ensifer meliloti) (Sinorhizobium meliloti).
